Transcription factor: Barx2 (BarH-like homeobox 2)
Species: Mus musculus
Database: TRRUST v2
Content: regulatory links found by sentence-based text mining and checked by hand

Activated targets (1):
- L1cam (L1 cell adhesion molecule): PMID 9122247, 10781615

Targets, direction not stated (2):
- Acta2 (actin alpha 2, smooth muscle, aorta): PMID 19269978
- Pax1 (paired box 1): PMID 19269978
